heme b biosynthesis III (from siroheme) (MetaCyc pathway; reactions matched in BKMS-react)

- siroheme decarboxylase (EC 4.1.1.111): siroheme = 12,18-didecarboxysiroheme + 2 CO2
   note: natural substrates
   ids: MetaCyc RXN-15805; BRENDA BR51140
- AdoMet-dependent heme synthase (EC 1.3.98.6): Fe-coproporphyrin III + 2 S-adenosyl-L-methionine = protoheme + 2 CO2 + 2 5'-deoxyadenosine + 2 L-methionine
   note: natural substrates
   ids: MetaCyc RXN-15808; BRENDA BR52577
-  (EC 4.1.3): S-adenosyl-L-methionine + 12,18-didecarboxysiroheme + reduced two electron carrier = Fe-coproporphyrin III + 5'-deoxyadenosine + L-methionine + acetate + oxidized electron carrier + H+
   note: natural substrates, generic
   ids: MetaCyc RXN-15809
Gene names in square brackets are Swiss-Prot proteins with that EC number.